A human disease entry

## Genes
(C1QD1) C1QA (complement C1q A chain)
(C1QD2) C1QB (complement C1q B chain)
(C1QD3) C1QC (complement C1q C chain)
(C1SD) C1S (complement C1s)
(C2D) C2 (complement C2)
(C3D) C3 (complement C3)
(C4AD) C4A (complement C4A (Chido/Rodgers blood group))
(C4BD) C4B (complement C4B (Chido/Rodgers blood group))

## Pathways
Complement and coagulation cascades (hsa04610)

## Networks
Complement cascade (nt06513)
Efferocytosis (nt06535)

Name of this disease: Classic complement pathway component defects
KEGG disease H00102
Category: Primary immunodeficiency

Complement disorders account for only 2 percent of all primary immunodeficiency disorders. They result from the disruption of one of the proteins involved in the classic or nonclassic activation pathways of the complement response. Defects in the classic pathway (CP) account for the more common type of complement deficiency, and are associated with increased risk to develop systemic lupus erythematosus (SLE) and SLE-like diseases. Homozygous C2 deficiency, which is the most frequent hereditary deficiency in complement classical pathway components, is associated with SLE in 10% of the cases. Complete C1q and C4 deficiencies are less frequent but associated with a higher prevalence of SLE.

## Parent group
Disorders of innate immunity
Primary immunodeficiency disease

## Classification
Human diseases in ICD-11 classification > 04 Diseases of the immune system > Primary immunodeficiencies > 4A00  Primary immunodeficiencies due to disorders of innate immunity
Pathway-based classification of diseases > Cellular process > nt06535  Efferocytosis
Pathway-based classification of diseases > Immune system > nt06513  Complement cascade

## Cross-references
ICD-11: 4A00.10
MeSH: D000081208 C565170 C565169 C565167
OMIM: 613652 620321 620322 613783 217000 613779 614380 614379

## References
Bussone G and Mouthon L. Autoimmune manifestations in primary immune deficiencies. Autoimmun Rev 8:332-6 (2009) doi:10.1016/j.autrev.2008.11.004
Kumar A et al. Current perspectives on primary immunodeficiency diseases. Clin Dev Immunol 13:223-59 (2006) doi:10.1080/17402520600800705
Geha RS et al. Primary immunodeficiency diseases: an update from the International Union of Immunological Societies Primary Immunodeficiency Diseases Classification Committee. J Allergy Clin Immunol 120:776-94 (2007) doi:10.1016/j.jaci.2007.08.053
Topaloglu R et al. Molecular basis of hereditary C1q deficiency associated with SLE and IgA nephropathy in a Turkish family. Kidney Int 50:635-42 (1996) PMID:8840296 [C1QD1]
Higuchi Y et al. The identification of a novel splicing mutation in C1qB in a Japanese family with C1q deficiency: a case report. Pediatr Rheumatol Online J 11:41 (2013) PMID:24160257 [C1QD2]
Slingsby JH et al. Homozygous hereditary C1q deficiency and systemic lupus erythematosus. A new family and the molecular basis of C1q deficiency in three families. Arthritis Rheum 39:663-70 (1996) PMID:8630118 [C1QD3]
Inoue N et al. Selective complement C1s deficiency caused by homozygous four-base deletion in the C1s gene. Hum Genet 103:415-8 (1998) PMID:9856483 [C1SD]
Wetsel RA et al. Type II human complement C2 deficiency. Allele-specific amino acid substitutions (Ser189 --> Phe; Gly444 --> Arg) cause impaired C2 secretion. J Biol Chem 271:5824-31 (1996) PMID:8621452 [C2D]
Botto M et al. Molecular basis of polymorphisms of human complement component C3. J Exp Med 172:1011-7 (1990) PMID:1976733 [C3D]
Barba G et al. Genetic basis of human complement C4A deficiency. Detection of a point mutation leading to nonexpression. J Clin Invest 91:1681-6 (1993) PMID:8473511 [C4AD]
Partanen J et al. C4 null phenotypes among lupus erythematosus patients are predominantly the result of deletions covering C4 and closely linked 21-hydroxylase A genes. J Med Genet 25:387-91 (1988) PMID:3260957 [C4BD]
